Category: Selenocompound metabolism
Organism: Homo sapiens
Source: KEGG-PC, pathway

Members (12):
CTH, E7EWK1, INMT, KYAT1, KYAT3, MARS1, MTR, PAPSS2, PSTK, SCLY, SEPHS1, SEPSECS